Homologous recombination repair

Organism: Gallus gallus
Source: Reactome R-GGA-353295; GO: double-strand break repair via homologous recombination (GO:0000724)

HRR is a major DNA repair pathway that acts on DSBs and interstrand crosslinks (ICL). This pathway is used to repair DSBs that are generated at broken replication forks (replication-dependent DSBs during S phase) and DSBs that occur in late S and G2 phases at previously-replicated chromosomal regions (replication-independent DSBs). Repair by HR involves processing of the ends of the DNA double-strand break, homologous DNA pairing and strand exchange, repair DNA synthesis, and resolution of the heteroduplex molecules.

Part of: Double strand break repair
Contains the pathways:
- Homologous recombination repair of replication-independent double-strand breaks
- Homologous recombination repair of replication-dependent DSB

Genes (sub-pathways included) (21): ATM, BRCA1, BRCA2, CABL, CDK1, CHEK1, CHEK2, MCPH1, MRE11, NBN, PRKDC, RAD50, RAD51A, RCJMB04_37a17, RFC2, RPA1, SMC1, SMC3, Unknown, rad17, rad9